# N1,N5-Di(hydroxyferuloyl)-N10-sinapoyl spermidine
KEGG compound C18073

Properties:
* Formula: C38H45N3O12
* Exact mass: 735.3003
* Mol weight: 735.78

Reactions:
* N1,N5,N10-Tri(hydroxyferuloyl) spermidine + S-Adenosyl-L-methionine <=> N1,N5-Di(hydroxyferuloyl)-N10-sinapoyl spermidine + S-Adenosyl-L-homocysteine (R08987, EC 2.1.1.-)

Pathways:
* Phenylpropanoid biosynthesis (map00940)
* Biosynthesis of secondary metabolites (map01110)

Cross-references:
* PubChem: 96024291
* ChEBI: 61516
* J-GLOBAL: J2.763.719A
